triacylglycerol degradation

Organisms with evidence: Chlamydomonas reinhardtii, Arabidopsis thaliana
Source: PlantCyc 17.0

Identifier: LIPAS-PWY
Pathway class: Fatty Acid and Lipid Degradation
Linked pathways: glycerol -> glycerol degradation I
References: PMID 16473965

Summary:
Triacylglycerol (TAG) degradation is critical to many plants for which lipids rather than carbohydrates are the major seed storage reserves. The breakdown of the seed storage lipid provides carbon skeletons and energy that can drive postgerminative plant growth before the plant root system and photosynthetic capacity are fully established. TAG degradation occurs in the seed oil body where TAG is deposited and stored. The liberated free fatty acids are transported to glyoxysomes where they are converted to acetyl-CoAs via the beta oxidation pathway (fatty acid β-oxidation II (peroxisome)). The acetyl-CoAs are eventually converted to carbohydrates via glyoxylate cycle (superpathway of glyoxylate cycle and fatty acid degradation). It is generally thought that the hydrolytic attack of TAG primarily occurs at the sn-1 or sn-3 positions but not the sn-2 position. Sn-2 monoacylglycerols are naturally racemized to sn-1 monoacylglycerols to be completely hydrolyzed by monoacylglycerol lipases (pg255 in). Despite the importance of the pathway for plants, there is still not much known about the plant enzymes and genes of the pathway, especially di- and mono-acylglycerol lipases. To date, only an Arabidopsis triacylglycerol lipase has been biochemically and genetically proven to play a role in the breakdown of seed storage TAG during seed germination.

Steps:
1. a triacyl-sn-glycerol + H2O => a 1,2-diacyl-sn-glycerol + a fatty acid + H+ (EC 3.1.1.34, 3.1.1.3; TRIACYLGLYCEROL-LIPASE-RXN)
   enzyme: triacylglycerol lipase [Arabidopsis thaliana], encoded by AT1G05800; located in chloroplast; evidence: PMID 18267087. Note: DGL (AT1G05800) is a DAD1 (AT2G44810) homolog. Its phospholipase A1 activity was demonstrated in vitro. In the in vitro assay, DGL was also shown had galactolipase activities towards DGDG and MGDG. The activities with DGDG and MGDG were 3 fold higher and 20% lower, respectively, when compared with the substrate phosphatidylcholine. DGL and DAD1 are the only two phospholipase A1 enzymes involved in jasmonic acid biosynthesis.
   enzyme: triacylglycerol lipase [Arabidopsis thaliana], encoded by AT4G16820, AT1G06800, AT2G30550; located in chloroplast; evidence: PMID 19682287. Note: Purified recombinant protein was assayed for acylhydrolase activities. The enzyme hydrolyzed phosphatidylcholine, glycolipids (MGDG and DGDG) as well as triacylglycerol.
   enzyme: triacylglycerol lipase [Arabidopsis thaliana], encoded by AT1G51440; evidence: PMID 19682287. Note: Purified recombinant protein was assayed for acylhydrolase activities. The enzyme hydrolyzed phosphatidylcholine, glycolipids (MGDG and DGDG) as well as triacylglycerol.
   enzyme: triacylglycerol lipase [Arabidopsis thaliana], encoded by AT2G15230
   enzyme: triacylglycerol lipase [Arabidopsis thaliana], encoded by AT2G31690; located in chloroplast; evidence: PMID 17259290. Note: The cDNA encoding triacylglycerol lipase has been identified and characterized in Arabidopsis thaliana. The molecular function of hydrolyzing long chain triacylglyceride has been demonstrated by recombinant expression and characterization of the protein in E. coli. The triacylglycerol lipase is localized in plastoglobuli within the chloroplast stroma. It has been shown that transgenic Arabidopsis plants expressing a antisense construct of the gene are stunted and have severely disorganized thylakoids. It has been concluded that At2g31690 encodes for a triacylglycerol lipase that is involved in both leaf senescence and maintaining the structural integrity of the chloroplast.
   enzyme: triacylglycerol lipase [Arabidopsis thaliana], encoded by AT5G04040; evidence: PMID 16473965. Note: The Arabidopsis triacylglycerol lipase encoded by SDP1 is located in the oil body membrane. It hydrolyzes triacylglycerol, and to a much less extent, diacylglycerol. The enzyme is inactive towards monoacylglycerol. SDP1 hydrolysis triacylglycerols containing medium- and long-chain saturated fatty acids and long-chain polyunsaturated fatty acids. The SDP1 mutant plant exhibits a much slower rate of postgerminative growth than the wild type. Whilst in the wild type plant seedlings, the TAG content declines 98% over the first 5 days period of postgermination, the mutant plant only have 20% TAG converted due to the impaired activity of this triacylglycerol lipase. The SDP1 gene is highly expressed during seed maturation and imbibition.
2. a 1,2-diacyl-sn-glycerol + H2O => a 2-acylglycerol + a fatty acid + H+ (EC 3.1.1.116, 3.1.1.79, 3.1.1.34; RXN-1602)
   enzyme: diacylglycerol lipase [Chlamydomonas reinhardtii], encoded by LIP1
3. a 2-acylglycerol + H2O => glycerol + a fatty acid + H+ (EC 3.1.1.23, 3.1.1.79; RXN-7952)
   no enzyme is linked to this step in the database

Genes (9): AT1G05800, AT4G16820, AT1G51440, AT2G15230, AT1G06800, AT2G31690, AT5G04040, AT2G30550, LIP1
